V-type ATPase, eukaryotes
KEGG module M00160
Class: Pathway modules > Energy metabolism > ATP synthesis

## Reaction steps
1. ADP + Orthophosphate => ATP + H2O. ATP + H2O <=> ADP + Orthophosphate (R00086, EC 3.6.1.15, 3.6.1.5, 3.6.1.8).

## Required orthologs, block by block
1. complex of V-type H+-transporting ATPase subunit A (ATPeV1A, ATP6A, K02145) + V-type H+-transporting ATPase subunit B (ATPeV1B, ATP6B, K02147) + V-type H+-transporting ATPase subunit C (ATPeV1C, ATP6C, K02148) + V-type H+-transporting ATPase subunit D (ATPeV1D, ATP6M, K02149) + V-type H+-transporting ATPase subunit E (ATPeV1E, ATP6E, K02150) + V-type H+-transporting ATPase subunit F (ATPeV1F, ATP6S14, K02151) + V-type H+-transporting ATPase subunit G (ATPeV1G, ATP6G, K02152) + V-type H+-transporting ATPase subunit H (ATPeV1H, K02144) + V-type H+-transporting ATPase subunit a (ATPeV0A, ATP6N, K02154) + [V-type H+-transporting ATPase 21kDa proteolipid subunit (ATPeV0B, ATP6F, K03661) or V-type H+-transporting ATPase 16kDa proteolipid subunit (ATPeV0C, ATP6L, K02155)] + V-type H+-transporting ATPase subunit d (ATPeV0D, ATP6D, K02146) + V-type H+-transporting ATPase subunit e (ATPeV0E, ATP6H, K02153) + V-type H+-transporting ATPase S1 subunit (ATPeVS1, ATP6S1, K03662)

## Logical definition
K02145+K02147+K02148+K02149+K02150+K02151+K02152+K02144+K02154+(K03661,K02155)+K02146+K02153+K03662

## Organisms with the complete set
679 genomes: Animals 664, Other 15
Including Homo sapiens (human), Mus musculus (house mouse), Drosophila melanogaster (fruit fly), Caenorhabditis elegans (nematode)

## Pathways
Oxidative phosphorylation (map00190)
Metabolic pathways (map01100)

## References
Cipriano DJ et al. Structure and regulation of the vacuolar ATPases. Biochim Biophys Acta 1777:599-604 (2008) doi:10.1016/j.bbabio.2008.03.013
